Pathway figure: Scheme of the immune system in HCC surveillance and the metabolic effects of alcohol exposure on hepatocyte
Paper: Alcohol and hepatocellular carcinoma. Hiroshi Matsushita, et al. BMJ Open Gastroenterol. 2019;6(1):e000260. PMC6505979, Figure 1

Caption: Scheme of the immune system in HCC surveillance and the metabolic effects of alcohol exposure on hepatocyte. The metabolism of ethanol through the CYP2E1-dependent pathway produces acetaldehyde, radicals and lipid peroxidation products, such as MDA and 4HNE. Alcohol consumption reduces the number of CD8+ T cells and NK cells, and reduces the NKG2D expression on NK cells. 4HNE, 4-hydroxy-2-nonenal; ADH, alcohol dehydrogenase; ALDH, aldehyde dehydrogenase; CYP2E1, cytochrome P450 2E1; ER, endoplasmic reticulum; HCC, hepatocellular carcinoma; MDA, malondialdehyde; NK, natural killer; NKG2D, NK group 2D.
